# Tryptophan synthase (TRP5, YGL026C, UniProt P00931)

Organism: Saccharomyces cerevisiae S288C
EC: 4.2.1.20
General function: Involved in catalytic activity
Specific function: L-serine + 1-C-(indol-3-yl)glycerol 3- phosphate = L-tryptophan + glyceraldehyde 3-phosphate + H(2)O

## Reactions
1-C-(3-indolyl)-glycerol 3-phosphate => Indole + D-Glyceraldehyde 3-phosphate
L-Serine + Indole => water + L-Tryptophan
L-Serine + 1-C-(indol-3-yl)glycerol 3-phosphate => D-Glyceraldehyde 3-phosphate + water + L-Tryptophan

## Pathways
Tryptophan metabolism (PW002442); Glycine, serine and threonine metabolism (ec00260); Phenylalanine, tyrosine and tryptophan biosynthesis (ec00400); Tryptophan metabolism (ec00380)

## Metabolites
L-Serine; D-Glyceraldehyde 3-phosphate; L-Tryptophan; (1S,2R)-1-C-(indol-3-yl)glycerol 3-phosphate; 1-C-(indol-3-yl)glycerol 3-phosphate; water; Indole; 1-C-(3-indolyl)-glycerol 3-phosphate

## Gene Ontology
Function: tryptophan synthase activity; catalytic activity; lyase activity; binding; cofactor binding; pyridoxal phosphate binding; carbon-oxygen lyase activity; hydro-lyase activity
Process: metabolic process; cellular amino acid derivative metabolic process; cellular biogenic amine metabolic process; indolalkylamine metabolic process; tryptophan metabolic process; cellular metabolic process; cellular amino acid and derivative metabolic process

## References
PMID 6276387, PMID 9169869, PMID 6282714, PMID 14562106, PMID 17563356, PMID 18407956